A drug group

[Class]
Neuropsychiatric agent
DG01491  Muscarinic cholinergic receptor antagonist
Gastrointestinal agent
DG01975  Agents for peptic ulcer

This drug group is Timepidium bromide.
KEGG drug group DG00041

[Members]
C12768  Timepidium bromide
D02535  Timepidium bromide hydrate (JP19)  <JP>

[Comment]
ATC code: A03AB19
